A KEGG ortholog group

Functional classification
- KEGG Orthology (KO) > Brite Hierarchies > Protein families: metabolism > Glycosyltransferases
- Glycosyltransferases > Others > Hydrophobic molecule

This ortholog is inositol phosphorylceramide glucuronosyltransferase 1.
KEGG ortholog K22809
Symbol: IPUT1
EC: 2.4.1.-

Genes in model organisms
- Arabidopsis thaliana (thale cress): PGSIP6
- Oryza sativa japonica (Japanese rice): 4330028, 4336409

Cross-references
- CAZy: GT8

References
- Rennie EA et al. Identification of a sphingolipid alpha-glucuronosyltransferase that is essential for pollen function in Arabidopsis. Plant Cell 26:3314-25 (2014) doi:10.1105/tpc.114.129171
